S100g (MGI:MGI:104528)
Organism: Mus musculus
Type: Gene Ontology causal activity model

Other statements:
- S100g (located in apical plasma membrane) [direct assay: PMID 12205031]
- S100g (located in basolateral plasma membrane) [direct assay: PMID 12205031]